Organism: Bordetella avium

Sub-pathway: L-homocysteine from L-cystathionine
Step 1 of 1: Cystathionine beta-lyase, gene metC, UniProt Q07703, EC 4.4.1.13
  L,L-cystathionine + H2O = L-homocysteine + pyruvate + NH4(+) [RHEA:13965]
  an S-substituted L-cysteine + H2O = a thiol + pyruvate + NH4(+) [RHEA:18121]
  Cofactors: pyridoxal 5'-phosphate
  Location: Cytoplasm
  Function: Catalyzes the cleavage of cystathionine to homocysteine, pyruvate and ammonia during methionine biosynthesis (By similarity). Also has cytotoxic activity toward osteogenic, osteosarcoma and tracheal cells, in vitro. The chemical basis for cell toxicity might be the formation and subsequent transfer of sulfane-sulfur to proteins, derived via beta-cystathionase cleavage of L-cystine (PubMed:8463265).
  Evidence for the pathway: by similarity

Pathway: L-methionine biosynthesis via de novo pathway (amino-acid biosynthesis) in Bordetella avium.
